SynGO synapse annotation of Actn1
GO-CAM causal activity model. Organism: Rattus norvegicus.
Rationale: Figure 1,2: yeast two-hybrid and co-immunoprecipitation in HEK293T cells showed α-Actinin-1 (ACTN1) interacts with GluR4 (GRIA4). Figure 3: "Myc-tagged full-length α-Actinin-1 and IQGAP1 clones were transfected into low density hippocampal primary neuronal cultures together with GFP-tagged GluR4, and the cellular localization of these proteins was analyzed by immunocytochemistry 2 days after transfection. GFP-GluR4, myc-α-Actinin-1 and myc-IQGAP1 all showed punctate signals throughout the dendrite, both in the shafts and the putative spines (Fig. 3). Moreover, clusters of GFP-GluR4 overlapped extensively with those of myc-α-Actinin-1 (Fig. 3a) and myc-IQGAP1 (Fig. 3b). Co-localizations patterns were even clearer with the surface population of GFP-GluR4 that was specifically labeled by live staining." Figure 4f: GRIA4 and ACTN1 co-localized in hippocampal neuronal cultures that were double-labeled with anti-GluR4 and anti-α-Actinin.. Experimental description: Although not explicitly mentioned, rat species was used throughout the paper. e.g. in pulldowns; "Moreover, co-immunoprecipitation experiments from rat cerebellar P2 extracts using an anti-GluR4 antiserum confirmed the interaction between α-Actinin-1 and GluR4 in brain (Fig. 2c)." antibody; Anti-α-Actinin antibody (Sigma, St Louis, MO, USA and Santa Cruz Biotechnology, Santa Cruz, CA, USA)
Gene products: Actn1

Annotated activities:
1. activity of Actn1 [PMID 16190873]
   occurs in: postsynaptic actin cytoskeleton (part of hippocampal formation) [PMID 16190873]